1'-carboxy-chondrochloren carboxy-lyase
KEGG reaction R13352

Equation:
1'-Carboxy-chondrochloren B + FAD <=> Chondrochloren B + CO2 + FADH2

Compounds:
* CO2 (C00011, CO2)
* FAD (C00016, C27H33N9O15P2)
* FADH2 (C01352, C27H35N9O15P2)
* Chondrochloren B (C22940)
* 1'-Carboxy-chondrochloren B (C22942)

Enzymes:
* 1'-carboxy-chondrochloren decarboxylase (EC 4.1.1.129)
